Regulated operon: cwlC
Species: Bacillus subtilis 168
Database: DBTBS 4.1

Genes
Genes Synonyms Direction Genome position Function COG ID
cwlC
- 1872812..1873579 COG0860M

Operon evidence: upstream and downstream genes are transcribed in the opposite direction
Reference: Kuroda A, et al. (1993)

Promoters

Binding factor Regulation Location Absolute position Binding seq.(cis-element) Experimental evidence
SigK Promoter -41:+6 1873587..1873633 AATCGTACAAGCAGAAGCCGTGTTTTTTCATATCCTGTAATGAGGTG Kuroda A, et al. (1993): RG DB NB PE

Terminator

Terminator sequence Absolute position Position from stop codon Free energy [kcal/mol] Downstream of
AAAAACCCGGCTCCTCATCGCGAGAAACCGGGTTTTTTTATTCAAGA
     >>>>>>>>>>>     <<<<<<<<<<<
1872754..1872780
32..58
-13.3
cwlC
